NRXN2
Type: protein
Organism: Homo sapiens
Identifier: P58401
Protein name: Neurexin-2-beta

Targets:
- NRXN2 up-regulates the activity of DAG1 by binding. PMID 22626542
- NRXN2 up-regulates the activity of NLGN2 by binding. PMID 22626545